*Sphingolipid Metabolism in Trypanosoma cruzi Dm28c
Subsystem of iIS312_Trypomastigote, a genome-scale metabolic model of Trypanosoma cruzi Dm28c. It holds 5 reactions and 10 genes.

1. Serine C-palmitoyltransferase
   H+ + Palmitoyl-CoA (n-C16:0CoA) + L-Serine => 3 Dehydrosphinganine + CO2 + CoA  (endoplasmic reticulum)
   Genes: TCDM_02494 or TCDM_03696

2. 3-Dehydrosphinganine reductase
   3 Dehydrosphinganine + H+ + NADPH => NADP+ + Sphinganine  (endoplasmic reticulum)
   Genes: TCDM_03694 Closed in the default model.

3. Sphinganine phosphate lyase
   Sphinganine 1 phosphate => Ethanolamine phosphate + Hexadecanal  (endoplasmic reticulum)
   Genes: TCDM_06359

4. Sphingoid base-phosphate phosphatase (sphingosine 1-phosphate)
   H2O + Sphingosine 1-phosphate => H+ + Phosphate + Sphingosine cytosol  (cytosol)
   Genes: TCDM_01880 or TCDM_02336 or TCDM_02337 or TCDM_11157

5. Sphingosine kinase 2
   ATP + Sphingosine cytosol => ADP + Sphingosine 1-phosphate  (endoplasmic reticulum)
   Genes: TCDM_01320 or TCDM_01321